Pathway: heme O biosynthesis
Organism: Nitrosococcus oceani (strain ATCC 19707 / BCRC 17464 / JCM 30415 / NCIMB 11848 / C-107)

Class: Porphyrin-containing compound metabolism

Sub-pathway: heme O from protoheme
Step 1 of 1: Protoheme IX farnesyltransferase, gene cyoE (Noc_3039), UniProt Q3J6R6, EC 2.5.1.141
  heme b + (2E,6E)-farnesyl diphosphate + H2O = Fe(II)-heme o + diphosphate [RHEA:28070]
  Location: Cell inner membrane; Multi-pass membrane protein
  Function: Converts heme B (protoheme IX) to heme O by substitution of the vinyl group on carbon 2 of heme B porphyrin ring with a hydroxyethyl farnesyl side group.
  Evidence for the pathway: by sequence model
